Interaction map showing potential links between the Par proteins and components of the Hippo pathway
Signaling Pathways in Cell Polarity. Luke Martin McCaffrey, et al. Cold Spring Harb Perspect Biol. 2012 Jun;4(6):a009654. PMC3367552, Figure 6

Interaction map showing potential links between the Par proteins and components of the Hippo pathway. A signaling cascade involving Salvador, Hippo, and Warts controls phosphorylation and nuclear localization of the transcription factors Yorkie (YKI) and TAZ to regulate epithelial growth. Epithelial integrity is monitored by cell-adhesion complexes (E-cadherin, α-catenin) and by the Par and Crumbs polarity complexes through the adaptor Kibra. The extracellular matrix (ECM) also has an impact on YKI nuclear localization through the Rho GTPase, independently of the Hippo pathway.

Automatic matches of the figure's words to Homo sapiens gene names (unchecked): CDH1, CTNNB1, PALS1, RHO
